MNXR193119: reaction in the MetaNetX namespace

Reaction: a CcmH-CcmG disulfide = a CcmG protein with an internal disulfide bridge + a CcmH protein with reduced cysteine residues
Mass and charge balanced.
Compounds:
- a CcmH-CcmG disulfide (MNXM1134198; metacycM:CcmH-CcmG), C20H26N8O8S4*8, charge 0, SMILES [*]NC(CS)C(=O)NC([*])C(=O)NC([*])C(=O)NC(CSSCC(N[*])C(=O)NC([*])C(=O)NC([*])C(=O)NC(CS)C([*])=O)C([*])=O
- a CcmG protein with an internal disulfide bridge (MNXM1134612; metacycM:Oxidized-CcmG-Proteins), C10H12N4O4S2*4, charge 0, SMILES [*]NC1CSSCC(C([*])=O)NC(=O)C([*])NC(=O)C([*])NC1=O
- a CcmH protein with reduced cysteine residues (MNXM1134751; metacycM:Reduced-CcmH-Proteins), C10H14N4O4S2*4, charge 0, SMILES [*]NC(CS)C(=O)NC([*])C(=O)NC([*])C(=O)NC(CS)C([*])=O

The same reaction in each source database:
- MetaCyc RXN-21425: a CcmH-CcmG disulfide => a CcmG protein with an internal disulfide bridge + a CcmH protein with reduced cysteine residues
